Deprogramming metabolism in pancreatic cancer with a bi-functional GPR55 inhibitor and biased B2 adrenergic agonist
Deprogramming metabolism in pancreatic cancer with a bi-functional GPR55 inhibitor and biased β2 adrenergic agonist. Artur Wnorowski, et al. Sci Rep. 2022;12:3618. PMC8901637, F6

(R,S′)-MNF blocks the growth of PANC-1 xenograft tumors in mice. (A) YAP/TAZ is regulated by the canonical Hippo pathway, AMPK-dependent phosphorylation, and the β-catenin destruction complex. YAP/TAZ translocation to the nucleus and interaction with TEAD transcription factors induces target genes such as GLI2, which encodes a transcription factor that controls the expression of several genes implicated in tumorigenesis (e.g., CYR61, MMP7, MCL1, BIRC2). Administration of (R,S′)-MNF led to significant downregulation in the expression of the indicated protein-encoded genes. Inhibition of the glycolytic pathway combined with reduced expression of LHDA, caused by the downregulation of c-Myc and HIF-1α gene and protein levels, negatively impacts the production of l-lactate by the tumor and its release into the circulation. Inhibition of glutamine uptake and its conversion to glutamate has a negative impact on the production of metabolic intermediates within the TCA cycle for mitochondrial ATP production. (B) Bitopic function of (R,S′)-MNF contributes to its anti-tumor activity. (R,S′)-MNF is a biased agonist of the β2-AR by promoting its coupling to the Gαs/adenylate cyclase (AC)/cAMP/PKA signal transduction, while preventing the recruitment and activation of β-arrestin 1, a critical regulator of tumorigenesis through ERK activation and formation of protein complexes with YAP and E2F transcription factors. The selective β2-AR antagonist, ICI 118551, inhibits salmeterol-stimulated cAMP production and associated PKA activity, while promoting basal β-arrestin 1 function. PKA blocks AKT- and ERK-mediated phosphorylation of target proteins and enhances LATS-dependent inhibition of YAP/TAZ pro-tumorigenic activity. LATS1/2 is activated by PKA, but inactivated by mechanical cues (e.g., integrin engagement) and GPCR-RhoA-mediated F-actin. Binding of the bioactive lipid, lysophosphatidylinositol (LPI), to GPR55 activates signaling cascades implicated in cell proliferation, invasion and survival through coupling to Gαq/11 and Gα12/13. Binding of (R,S′)-MNF to GPR55 directly inhibits its function. The illustrations were created using Canvas X Draw v.7.0.2 for macOS (Canvas GFX, Boston, MA).

Automatic matches of the figure's words to Homo sapiens gene names (unchecked): CTNNB1, PFKFB4, GSK3B, LDHA, GLI2, RHO, LATS1, LATS2, MMP7, MCL1, BIRC2, GPR55
